tralomethrin
Homo sapiens, Comparative Toxicogenomics Database, MeSH C035705

Interactions in context:
- tralomethrin binds to and results in increased activity of NR1I2 protein (PMID 21115097)
